Gfi1 (MGI:MGI:103170)
GO-CAM causal activity model. Organism: Mus musculus.

Annotated activities:
- Gfi1 acts causally upstream of or within inner ear morphogenesis [mutant phenotype: PMID 12441305]
- Gfi1 acts causally upstream of or within inner ear auditory receptor cell differentiation (occurs in utricle; results in acquisition of features of cochlear outer hair cell) [mutant phenotype: PMID 12441305]
- Gfi1 acts causally upstream of or within inner ear auditory receptor cell differentiation (occurs in cochlea; results in acquisition of features of cochlear outer hair cell) [mutant phenotype: PMID 12441305]
- Gfi1 acts causally upstream of or within mechanosensory behavior [mutant phenotype: PMID 12441305]
- Gfi1 acts causally upstream of or within inner ear auditory receptor cell differentiation (occurs in utricle; results in acquisition of features of cochlear inner hair cell) [mutant phenotype: PMID 12441305]
- Gfi1 acts causally upstream of or within cell fate commitment (occurs in crypt of lieberkuhn) [mutant phenotype: PMID 16230531]
- Gfi1 acts causally upstream of or within negative regulation of cell fate specification [mutant phenotype: PMID 16230531]
- Gfi1 acts causally upstream of or within positive regulation of cell fate specification [mutant phenotype: PMID 16230531]
- Gfi1 acts causally upstream of or within inner ear auditory receptor cell differentiation (occurs in cochlea; results in acquisition of features of cochlear inner hair cell) [mutant phenotype: PMID 12441305]
- Gfi1 has protein binding; input Rcor1 [physical interaction: PMID 24843136]
- Gfi1 has protein binding; input Rcor3 [physical interaction: PMID 24843136]
- Gfi1 has protein binding; input Rcor2 [physical interaction: PMID 24843136]